Aromatic primary alcohol (cpd02199) in ModelSEED biochemistry

formula C7H8O, charge 0, mass 108.0

BiGG bzalc

Consumed in:
- O2 + Aromatic primary alcohol <=> H2O2 + Aromatic aldehyde (rxn06011, EC 1.1.3.7)
- NAD + Aromatic primary alcohol <=> NADH + H+ + Aromatic aldehyde (rxn14095)
- NADP + Aromatic primary alcohol <=> NADPH + H+ + Aromatic aldehyde (rxn14280)